A biochemical reaction

[Equation]
S-Adenosyl-L-methionine + 2,4,6-Trichlorophenol <=> S-Adenosyl-L-homocysteine + 2,4.6-Trichloroanisole

[Compounds]
  S-Adenosyl-L-methionine (C00019, C15H22N6O5S)
  S-Adenosyl-L-homocysteine (C00021, C14H20N6O5S)
  2,4,6-Trichlorophenol (C07098, C6H3Cl3O)
  2,4.6-Trichloroanisole (C11510, C7H5Cl3O)

[Substrate-product pairs]
  S-Adenosyl-L-methionine / S-Adenosyl-L-homocysteine (RC00003)
  2,4,6-Trichlorophenol / 2,4.6-Trichloroanisole (RC00392)

The reaction described above: S-adenosyl-L-methionine:trichlorophenol O-methyltransferase
KEGG reaction R05754

[Enzymes]
  chlorophenol O-methyltransferase (EC 2.1.1.136)

[Cross-references]
  RHEA: 18912
